4-OH-VPA (cpd16451) in ModelSEED biochemistry

formula C8H15O3, charge -1, mass 159.0; SMILES CCCC(CC(C)O)C(=O)[O-]; InChIKey OASKNPCLIHUTTL-UHFFFAOYSA-M

Synonyms: 2-n-Propyl-4-hydroxypentanoic acid; 4-Hydroxyvalproic acid

KEGG C16649

Formed in:
- NADPH + O2 + H+ + Valproic acid => H2O + NADP + 4-OH-VPA (rxn11852, EC 1.14.14.1)
Consumed in:
- 4-OH-VPA => 2 H+ + 4-Keto-VPA (rxn11857)